Aflatoxin B1 dialdehyde <=> alpha-(1,2-Dihydroxyethyl)-1,2,3,4-tetrahydro-7-hydroxy-9-methoxy-3,4-dioxocyclopenta[c][1]benzopyran-6-acetaldehyde
KEGG reaction R09413

[Equation]
Aflatoxin B1 dialdehyde <=> alpha-(1,2-Dihydroxyethyl)-1,2,3,4-tetrahydro-7-hydroxy-9-methoxy-3,4-dioxocyclopenta[c][1]benzopyran-6-acetaldehyde

[Compounds]
* Aflatoxin B1 dialdehyde (C19589, C17H14O8)
* alpha-(1,2-Dihydroxyethyl)-1,2,3,4-tetrahydro-7-hydroxy-9-methoxy-3,4-dioxocyclopenta[c][1]benzopyran-6-acetaldehyde (C19592, C17H16O8)

[Substrate-product pairs]
* Aflatoxin B1 dialdehyde / alpha-(1,2-Dihydroxyethyl)-1,2,3,4-tetrahydro-7-hydroxy-9-methoxy-3,4-dioxocyclopenta[c][1]benzopyran-6-acetaldehyde (RC00099)

[Pathways]
* Metabolism of xenobiotics by cytochrome P450 (map00980)

[Orthologs]
* aflatoxin B1 aldehyde reductase (AKR7, K15303): human AKR7A3, AKR7L, AKR7A2

[Comment]
* aflatoxin B1-aldehyde reductase; AKR7A2/3
